Pathway figure: Muscle-Bone Crosstalk in Chronic Obstructive Pulmonary Disease
Paper: Muscle-Bone Crosstalk in Chronic Obstructive Pulmonary Disease. Lijiao Zhang, et al. Front Endocrinol (Lausanne). 2021;12:724911. PMC8505811, F1
Possible Homo sapiens genes, matched automatically to the figure's text: MTOR, SMAD2, SMAD4, TRAF6, NFATC1, SMAD3
Possible Mus musculus genes, matched automatically to the figure's text: Mtor, Smad2, Smad4, Traf6, Nfatc1, Smad3

Caption: The main mechanisms of muscle-bone crosstalk. 1) IL-17 secreted by Th17 cells induces RANKL expression in mice, which combines with RANK on the surface of osteoclasts to activate TRAF6 and c-Fos to induce osteoclastogenesis, and eventually, bone resorption occurs. OPG, the decoy receptor of RANKL, can prevent RANKL from activating RANK in the extracellular environment, thereby inhibiting osteoclast formation and bone loss; 2) During exercise, the muscle-derived IL-6 (mIL-6) acts on the IL-6 receptor on the surface of osteoblasts and increases the production of RANKL, subsequently promoting osteoclast differentiation and the secretion of bioactive osteocalcin through RANKL/RANK pathway in osteoclasts. In turn, osteocalcin also enhances the production of mIL-6 during exercise. Thus, a feed-forward loop between muscle and bone favors exercise adaptations. 3) Myostatin signals through ActRIIB, which forms a heterodimer with ALK 4/5. The intracellular ALK4/5 phosphorylates SMAD2 and SMAD3, and then forms a complex with SMAD4. The complex translocates to the nucleus to regulate the transcription of genes involved in the proliferation and differentiation of skeletal muscle precursor cells. The activation of SMAD2 and 3 by myostatin also inhibits the Akt/mTOR pathway in response to pro-growth signals, and therefore, suppresses protein synthesis. Ultimately, myostatin contributes to muscle atrophy. 4) Irisin produced by skeletal muscles during exercise acts on integrin αV/β on the surface of osteocytes to promote sclerostin production, leading to bone resorption. 5) IL-6 can also promote the generation of IL-17.
